Causal activity model. Organism: Mus musculus.

1. activity of Ndufb8 [mutant phenotype: PMID 38839949]
   is causally upstream of or within step 2 (epigenetic programming of gene expression) [mutant phenotype: PMID 38839949]
2. epigenetic programming of gene expression
   happens during: response to food [PMID 38839949]
3. activity of Mrpl23 [mutant phenotype: PMID 38839949]
   is causally upstream of or within step 4 (epigenetic programming of gene expression) [mutant phenotype: PMID 38839949]
4. epigenetic programming of gene expression
   happens during: response to food [PMID 38839949]

Gene products: Mrpl23, Ndufb8

Model: Ndufb8, Mrpl23 mouse PMID:38839949